MNXR104992: Tyrosine:dopa oxidase (dopaquinone producing 2)

Reaction: 2 L-dopa (MNXM279) + O2 (MNXM735438) = 2 L-dopaquinone (MNXM729106) + 2 H2O (WATER)
Mass and charge balanced.
Compounds:
- L-dopa (MNXM279; chebi:57504), C9H11NO4, charge 0, SMILES [NH3+][C@@H](CC1=CC=C(O)C(O)=C1)C(=O)[O-]
- O2 (MNXM735438; chebi:15379), O2, charge 0, SMILES O=O
- L-dopaquinone (MNXM729106; chebi:57924), C9H9NO4, charge 0, SMILES [NH3+][C@@H](CC1=CC(=O)C(=O)C=C1)C(=O)[O-]
- H2O (WATER; mnx:WATER), H2O, charge 0, SMILES [H]O[H]
EC numbers: 1.10.3; 1.10.3.1 (catechol oxidase); 1.14.18.1 (tyrosinase)

The same reaction in each source database:
- BiGG TYRDOPO3 (Tyrosine:dopa oxidase (dopaquinone producing 2)): 2 H2O H2O + 2 L-dopaquinone = O2 O2 + 2 3,4-Dihydroxy-L-phenylalanine
- KEGG R00045 (3,4-dihydroxy-L-phenylalanine:oxygen oxidoreductase): Oxygen + 2 3,4-Dihydroxy-L-phenylalanine <=> 2 Dopaquinone + 2 H2O
- MetaCyc RXN-13061: 2 L-dopa + dioxygen => 2 dopaquinone + 2 H2O
- Rhea 34287: 2 L-dopa + O2 = 2 L-dopaquinone + 2 H2O
- SABIO-RK 635: O2 + 2 L-Dopa = 2 H2O + 2 Dopaquinone
- SABIO-RK 7344: O2 + 2 L-Dopa = 2 H2O + 2 L-Dopaquinone
- ModelSEED rxn00036 (3,4-dihydroxy-L-phenylalanine:oxygen oxidoreductase; R00045): O2 + 2 L-Dopa = 2 H2O + 2 Dopaquinone
- VMH TYRDOPO3: O2 + 2 L-dopa => 2 Water + 2 L-dopaquinone
